alpha-Kdo-(2->4)-alpha-Kdo-(2->6)-lipid IVA (P. putida) (cpd48247) in ModelSEED biochemistry

formula C72H124N2O37P2, charge -6, mass 1671.71; SMILES CCCCCCCCC[C@@H](O)CC(=O)N[C@H]1[C@H](OC[C@H]2O[C@H](OP(=O)([O-])[O-])[C@H](NC(=O)C[C@H](O)CCCCCCCCC)[C@@H](OC(=O)C[C@H](O)CCCCCCC)[C@@H]2O)O[C@H](CO[C@]2(C(=O)[O-])C[C@@H](O[C@]3(C(=O)[O-])C[C@@H](O)[C@@H](O)[C@@H]([C@H](O)CO)O3)[C@@H](O)[C@@H]([C@H](O)CO)O2)[C@@H](OP(=O)([O-])[O-])[C@@H]1OC(=O)C[C@H](O)CCCCCCC; InChIKey OQKBBRPSNGVKCZ-AABJRLNPSA-H

Synonyms: (Kdo)2-lipid IVA (P. putida)

MetaCyc CPD-22409

Formed in:
- CMP-KDO + alpha-Kdo-(2->6)-lipid IVA (P. putida) => CMP + H+ + alpha-Kdo-(2->4)-alpha-Kdo-(2->6)-lipid IVA (P. putida) (rxn59767)
Consumed in:
- Dodecanoyl-ACP + alpha-Kdo-(2->4)-alpha-Kdo-(2->6)-lipid IVA (P. putida) <=> ACP + alpha-Kdo-(2->4)-alpha-Kdo-(2->6)-(lauroyl)-lipid IVA (P. putida) (rxn58100)